Regulon: PA1520 regulon
Organism: Pseudomonas mendocina ymp
Source: RegPrecise 3
Regulator type: Transcription factor
Size: 16 genes in 10 operons
Method: comparative genomics reconstruction; positions are relative to the first gene's start codon
Biological process: Xanthine utilization; Allantoin utilization
Regulator family: GntR/Others
Regulator locus tag: Pmen_2755
Regulog: PA1520 - Pseudomonadaceae

Regulated operons:
Operon PA2938
  Sites: ATGTATACAA at -78 (score 4); GTGTCTACAG at -44 (score 3.5)
  PA2938 (Pmen_0163): Xanthine/uracil permease family protein
Operon pbuX-Pmen_2763
  Site: TTGTGCACAA at -162 (score 4.8)
  pbuX (Pmen_2762): Xanthine permease
  Pmen_2763: Nucleoside-binding outer membrane protein
Operon PA0165
  Site: TTGAACACAA at -113 (score 4)
  PA0165 (Pmen_3697): Nucleoside-binding outer membrane protein
Operon gcl-hyi-garR
  Sites: TTGTATACAT at -185 (score 4); TTGTATACAA at -35 (score 4.7)
  gcl (Pmen_2769): Glyoxylate carboligase (EC 4.1.1.47)
  hyi (Pmen_2770): Hydroxypyruvate isomerase (EC 5.3.1.22)
  garR (Pmen_2771): 2-hydroxy-3-oxopropionate reductase (EC 1.1.1.60)
Operon Pmen_2764
  Sites: TTGTGTGCAA at -109 (score 4); CTGTGTACAA at -66 (score 4.6); CTGTATACAC at -20 (score 4.1)
  Pmen_2764: Hydantoin permease
Operon PA1520
  Sites: TTGTATACAA at -435 (score 4.7); CTGTGTACAA at -114 (score 4.6)
  PA1520 (Pmen_2755): Transcriptional regulator, GntR family
Operon PA1518
  Sites: TTGTATACAA at -328 (score 4.7); TTGTGTACAA at -147 (score 4.8)
  PA1518 (Pmen_2757): 5-hydroxyisourate hydrolase
Operon PA1517-uraO-allA-PA1513
  Sites: TTGTACACAA at -265 (score 4.8); TTGTATACAA at -84 (score 4.7)
  PA1517 (Pmen_2758): putative uricase
  uraO (Pmen_2759): Urate oxidase (EC 1.7.3.3)
  allA (Pmen_2760): Ureidoglycolate hydrolase (EC 3.5.3.19)
  PA1513 (Pmen_2761): conserved hypothetical membrane protein, paralogue of Y20848
Operon PA1503
  Sites: TTGTATACAA at -306 (score 4.7); ATGTATACAA at -156 (score 4)
  PA1503 (Pmen_2768): GlcG protein
Operon PA1519
  Sites: TTGTACACAG at -478 (score 4.6); TTGTATACAA at -157 (score 4.7); CGGTACACAA at -34 (score 3.8)
  PA1519 (Pmen_2756): Xanthine/uracil/thiamine/ascorbate permease family protein
